One subsystem of iECS88_1305, a genome-scale metabolic model of Escherichia coli S88: 1 reaction.

reaction | equation | compartment | EC | gene rule | PMID
Urocanase | H2O + Urocanate → 4-Imidazolone-5-propanoate | cytosol | 4.2.1.49 | - | - Closed in the default model.

Subsystem: Histidine metabolism